Summary of major signal transduction pathways downstream of chemokine receptors
Chemokines: key players in cancer progression and metastasis. Rajesh Singh, et al. Front Biosci (Schol Ed). ;3:1569-1582. PMC3760587, F2

Summary of major signal transduction pathways downstream of chemokine receptors. This simplified figure depicts signaling molecules activated following chemokine receptor activation. The binding of chemokines to their respective receptors results in the activation of three main downstream signaling pathways to various cellular responses. The classical G-protein pathway activates various downstream systems including PLC, PI3K, FAK and MAPK, leading to cell adhesion, polarization and chemotaxis. Inactivating Giα using PTX can be inhibite this pathway. The activation of the JAK/STAT pathway being initiated following the tyrosine phosphorylation of activated chemokine receptors has been documented. The signaling pathways initiated by phosphorylation at serine/threonine residues on the COOH-terminus region involve the activities of GRKs and β-arrestins. This pathway is responsible for internalization and recycling/degradation of the activated receptors. Arrows indicate “activated downstream”. Question marks indicate unclear downstream signaling pathways. FAK focal adhesion kinase, PLC phospholipase C, PI3K phosphatidylinositol 3-kinase, MAPK mitogen-activated protein kinase, PTX pertussis toxin, JAK/STAT Janus kinase/Signal transducer and activator of transcription, GRKs G-protein-coupled receptor kinases.

Automatic matches of the figure's words to Homo sapiens gene names (unchecked): CXCL10, CXCL11, CXCL12, CXCL13, CXCL14, CXCL9, PF4, CXCL1, CXCL2, CXCL3, CXCL5, CXCL6, CXCL8, PPBP, PTK2, MTG1, HSPG2, PLCE1, PLCZ1, PLCB1, PLCB2, PLCB3, PLCB4, PLCD1, PLCD3, PLCD4, PLCG1, PLCG2, PIK3CA, PIK3CB, PIK3CD, PIK3CG, PIK3R3, PIK3R4, PIK3R5, PIK3R6, PIK3R1, PIK3R2, MAPK1, MAPK3, MAPK11, MAPK12, MAPK13, MAPK14, MAPK8, MAPK9, MAPK10, GNAO1, GNAI1, GNAI2, GNAI3, GNAT1, GNAT2, GNAT3, GNAZ
